MNXR95016: 4HOXPACDOX LPAREN NADP RPAREN

Reaction: 2 H(+) + 4-hydroxyphenylacetate + NADPH = (4-hydroxyphenyl)acetaldehyde + NADP(+) + H2O
Mass and charge balanced.
EC numbers: 1.2.1.5 (aldehyde dehydrogenase [NAD(P)(+)])

The same reaction in each source database:
- BiGG 4HOXPACDOX_NADP (4HOXPACDOX LPAREN NADP RPAREN): 2 H+ + Nicotinamide adenine dinucleotide phosphate - reduced + 4-Hydroxyphenylacetate = H2O H2O + Nicotinamide adenine dinucleotide phosphate + 4-Hydroxyphenylacetaldehyde
- KEGG R02697 (4-hydroxyphenylacetaldehyde:NADP+ oxidoreductase): 4-Hydroxyphenylacetaldehyde + NADP+ + H2O <=> 4-Hydroxyphenylacetate + NADPH + H+
- ModelSEED rxn01944 (4-Hydroxyphenylacetaldehyde:NADP+ oxidoreductase; R02697): H2O + NADP + 4-Hydroxyphenylacetaldehyde = NADPH + 2 H+ + 4-Hydroxyphenylacetate
- VMH 4HOXPACDOX_NADP_: Water + Nicotinamide adenine dinucleotide phosphate + (4-hydroxyphenyl)acetaldehyde => 2 h + Nicotinamide adenine dinucleotide phosphate - reduced + 4-hydroxyphenylacetate
